# Ribulokinase (araB, b0063, UniProt P08204)

Organism: Escherichia coli K-12 MG1655
EC: 2.7.1.16
General function: Involved in phosphotransferase activity, alcohol group as acceptor
Specific function: ATP + L(or D)-ribulose = ADP + L(or D)- ribulose 5-phosphate

## Reactions
Adenosine triphosphate + D-Ribulose <=> ADP + D-Ribulose 5-phosphate
Adenosine triphosphate + L(or D)-ribulose => ADP + L(or D)-ribulose 5-phosphate

## Metabolites
L-ribulose 5-phosphate; Adenosine triphosphate; ADP; D-Ribulose; D-Ribulose 5-phosphate; D-Xylulose; Hydrogen ion; L-Ribulose; L-Ribulose 5-phosphate; L-Threo-2-pentulose; L-Xylulose 5-phosphate; Xylulose 5-phosphate

## Gene Ontology
Function: catalytic activity; phosphotransferase activity, alcohol group as acceptor; ribulokinase activity; transferase activity; transferase activity, transferring phosphorus-containing groups
Process: alcohol metabolic process; arabinose catabolic process; carbohydrate metabolic process; L-arabinose catabolic process; metabolic process; monosaccharide metabolic process; pentose catabolic process; pentose metabolic process; primary metabolic process; small molecule metabolic process

## References
PMID 9278503, PMID 16738553, PMID 189315, PMID 3549454, PMID 357433, PMID 1630901